Pathway figure: FANCD2 modulates the mitochondrial stress response to prevent common fragile site instability
Paper: FANCD2 modulates the mitochondrial stress response to prevent common fragile site instability. Philippe Fernandes, et al. Commun Biol. 2021;4:127. PMC7846573, F7
Automatic matches of the figure's words to Homo sapiens gene names (unchecked): FANCD2, UBL5, FANCI, ATF4
Automatic matches of the figure's words to Mus musculus gene names (unchecked): Fancd2, Ubl5, Fanci, Atf4, fa

Caption: a FANCD2 coordinates nuclear and mitochondrial activities to prevent mitochondrial dysfunction and maintain the mitochondrial stress response (MSR) in check. b Upon mitochondrial stress, FANCD2 relocalizes to CFS and dampens the UBL5-dependent mtUPR, limiting transcription–replication conflicts. c In the absence of FANCD2, mitochondrial dysfunction activates a mitochondrial stress response involving the ATF4 pathway and unrestrained UBL5-dependent CFS gene transcription, leading to transcription-replication collisions and CFS instability.
